Organism: Drosophila pseudoobscura pseudoobscura (Fruit fly)

Sub-pathway: protein N(6)-(lipoyl)lysine from octanoyl-[acyl-carrier-protein]
Step 2 of 2: Lipoyl synthase, mitochondrial, gene Las, UniProt Q2LYK1, EC 2.8.1.8
  [[Fe-S] cluster scaffold protein carrying a second [4Fe-4S](2+) cluster] + N(6)-octanoyl-L-lysyl-[protein] + 2 oxidized [2Fe-2S]-[ferredoxin] + 2 S-adenosyl-L-methionine + 4 H(+) = [[Fe-S] cluster scaffold protein] + N(6)-[(R)-dihydrolipoyl]-L-lysyl-[protein] + 4 Fe(3+) + 2 hydrogen sulfide + 2 5'-deoxyadenosine + 2 L-methionine + 2 reduced [2Fe-2S]-[ferredoxin] [RHEA:16585]
  Cofactors: [4Fe-4S] cluster
  Location: Mitochondrion
  Function: Catalyzes the radical-mediated insertion of two sulfur atoms into the C-6 and C-8 positions of the octanoyl moiety bound to the lipoyl domains of lipoate-dependent enzymes, thereby converting the octanoylated domains into lipoylated derivatives.
  Evidence for the pathway: by sequence model

Pathway: protein lipoylation via endogenous pathway (protein modification) in Drosophila pseudoobscura pseudoobscura (Fruit fly).
